# SIN3-ING1b complex II

Organism: Homo sapiens

## Subunits
Actin-like protein 6A (ACTL6A, UniProt O96019). Involved in transcriptional activation and repression of select genes by chromatin remodeling (alteration of DNA-nucleosome topology). Required for maximal ATPase activity of SMARCA4/BRG1/BAF190A and for association of the SMARCA4/BRG1/BAF190A containing remodeling complex BAF with chromatin/nuclear matrix. Belongs to the neural progenitors-specific chromatin remodeling complex (npBAF complex) and is required for the proliferation of neural progenitors. During neural development a switch from a stem/progenitor to a post-mitotic chromatin remodeling mechanism occurs as neurons exit the cell cycle and become committed to their adult state. The transition from proliferating neural stem/progenitor cells to post-mitotic neurons requires a switch in subunit composition of the npBAF and nBAF complexes. As neural progenitors exit mitosis and differentiate into neurons, npBAF complexes which contain ACTL6A/BAF53A and PHF10/BAF45A, are exchanged for homologous alternative ACTL6B/BAF53B and DPF1/BAF45B or DPF3/BAF45C subunits in neuron-specific complexes (nBAF). The npBAF complex is essential for the self-renewal/proliferative capacity of the multipotent neural stem cells. The nBAF complex along with CREST plays a role regulating the activity of genes essential for dendrite growth (By similarity). Component of the NuA4 histone acetyltransferase (HAT) complex which is involved in transcriptional activation of select genes principally by acetylation of nucleosomal histones H4 and H2A. This modification may both alter nucleosome - DNA interactions and promote interaction of the modified histones with other proteins which positively regulate transcription. This complex may be required for the activation of transcriptional programs associated with oncogene and proto-oncogene mediated growth induction, tumor suppressor mediated growth arrest and replicative senescence, apoptosis, and DNA repair. NuA4 may also play a direct role in DNA repair when recruited to sites of DNA damage. Putative core component of the chromatin remodeling INO80 complex which is involved in transcriptional regulation, DNA replication and probably DNA repair.
AT-rich interactive domain-containing protein 1A (ARID1A, UniProt O14497). Involved in transcriptional activation and repression of select genes by chromatin remodeling (alteration of DNA-nucleosome topology). Binds DNA non-specifically. Belongs to the neural progenitors-specific chromatin remodeling complex (npBAF complex) and the neuron-specific chromatin remodeling complex (nBAF complex). During neural development a switch from a stem/progenitor to a post-mitotic chromatin remodeling mechanism occurs as neurons exit the cell cycle and become committed to their adult state. The transition from proliferating neural stem/progenitor cells to post-mitotic neurons requires a switch in subunit composition of the npBAF and nBAF complexes. As neural progenitors exit mitosis and differentiate into neurons, npBAF complexes which contain ACTL6A/BAF53A and PHF10/BAF45A, are exchanged for homologous alternative ACTL6B/BAF53B and DPF1/BAF45B or DPF3/BAF45C subunits in neuron-specific complexes (nBAF). The npBAF complex is essential for the self-renewal/proliferative capacity of the multipotent neural stem cells. The nBAF complex along with CREST plays a role regulating the activity of genes essential for dendrite growth (By similarity).
AT-rich interactive domain-containing protein 4B (ARID4B, UniProt Q4LE39). Acts as a transcriptional repressor. May function in the assembly and/or enzymatic activity of the Sin3A corepressor complex or in mediating interactions between the complex and other regulatory complexes.
Histone deacetylase 1 (HDAC1, UniProt Q13547), EC 3.5.1.98. Responsible for the deacetylation of lysine residues on the N-terminal part of the core histones (H2A, H2B, H3 and H4). Histone deacetylation gives a tag for epigenetic repression and plays an important role in transcriptional regulation, cell cycle progression and developmental events. Histone deacetylases act via the formation of large multiprotein complexes. Deacetylates SP proteins, SP1 and SP3, and regulates their function. Component of the BRG1-RB1-HDAC1 complex, which negatively regulates the CREST-mediated transcription in resting neurons. Upon calcium stimulation, HDAC1 is released from the complex and CREBBP is recruited, which facilitates transcriptional activation. Deacetylates TSHZ3 and regulates its transcriptional repressor activity. Deacetylates 'Lys-310' in RELA and thereby inhibits the transcriptional activity of NF-kappa-B. Deacetylates NR1D2 and abrogates the effect of KAT5-mediated relieving of NR1D2 transcription repression activity. Component of a RCOR/GFI/KDM1A/HDAC complex that suppresses, via histone deacetylase (HDAC) recruitment, a number of genes implicated in multilineage blood cell development. Involved in CIART-mediated transcriptional repression of the circadian transcriptional activator: CLOCK-ARNTL/BMAL1 heterodimer. Required for the transcriptional repression of circadian target genes, such as PER1, mediated by the large PER complex or CRY1 through histone deacetylation.
Histone deacetylase 2 (HDAC2, UniProt Q92769), EC 3.5.1.98. Forms transcriptional repressor complexes by associating with MAD, SIN3, YY1 and N-COR. Interacts in the late S-phase of DNA-replication with DNMT1 in the other transcriptional repressor complex composed of DNMT1, DMAP1, PCNA, CAF1. Deacetylates TSHZ3 and regulates its transcriptional repressor activity
Inhibitor of growth protein 1 (ING1, UniProt Q9UK53). Cooperates with p53/TP53 in the negative regulatory pathway of cell growth by modulating p53-dependent transcriptional activation. Implicated as a tumor suppressor gene.
Histone-binding protein RBBP4 (RBBP4, UniProt Q09028). Core histone-binding subunit that may target chromatin assembly factors, chromatin remodeling factors and histone deacetylases to their histone substrates in a manner that is regulated by nucleosomal DNA. Component of several complexes which regulate chromatin metabolism. These include the chromatin assembly factor 1 (CAF-1) complex, which is required for chromatin assembly following DNA replication and DNA repair; the core histone deacetylase (HDAC) complex, which promotes histone deacetylation and consequent transcriptional repression; the nucleosome remodeling and histone deacetylase complex (the NuRD complex), which promotes transcriptional repression by histone deacetylation and nucleosome remodeling; the PRC2/EED-EZH2 complex, which promotes repression of homeotic genes during development; and the NURF (nucleosome remodeling factor) complex.
Histone-binding protein RBBP7 (RBBP7, UniProt Q16576). Core histone-binding subunit that may target chromatin remodeling factors, histone acetyltransferases and histone deacetylases to their histone substrates in a manner that is regulated by nucleosomal DNA. Component of several complexes which regulate chromatin metabolism. These include the type B histone acetyltransferase (HAT) complex, which is required for chromatin assembly following DNA replication; the core histone deacetylase (HDAC) complex, which promotes histone deacetylation and consequent transcriptional repression; the nucleosome remodeling and histone deacetylase complex (the NuRD complex), which promotes transcriptional repression by histone deacetylation and nucleosome remodeling; and the PRC2/EED-EZH2 complex, which promotes repression of homeotic genes during development; and the NURF (nucleosome remodeling factor) complex.
Histone deacetylase complex subunit SAP18 (SAP18, UniProt O00422). Component of the SIN3-repressing complex. Enhances the ability of SIN3-HDAC1-mediated transcriptional repression. When tethered to the promoter, it can direct the formation of a repressive complex to core histone proteins. Auxiliary component of the splicing-dependent multiprotein exon junction complex (EJC) deposited at splice junction on mRNAs. The EJC is a dynamic structure consisting of core proteins and several peripheral nuclear and cytoplasmic associated factors that join the complex only transiently either during EJC assembly or during subsequent mRNA metabolism. Component of the ASAP and PSAP complexes which bind RNA in a sequence-independent manner and are proposed to be recruited to the EJC prior to or during the splicing process and to regulate specific excision of introns in specific transcription subsets. The ASAP complex can inhibit mRNA processing during in vitro splicing reactions. The ASAP complex promotes apoptosis and is disassembled after induction of apoptosis. Involved in the splicing modulation of BCL2L1/Bcl-X (and probably other apoptotic genes); specifically inhibits the formation of proapoptotic isoforms such as Bcl-X(S); the activity is different from the established EJC assembly and function.
Histone deacetylase complex subunit SAP30 (SAP30, UniProt O75446). Involved in the functional recruitment of the Sin3-histone deacetylase complex (HDAC) to a specific subset of N-CoR corepressor complexes. Capable of transcription repression by N-CoR. Active in deacetylating core histone octamers (when in a complex) but inactive in deacetylating nucleosomal histones.
Paired amphipathic helix protein Sin3a (SIN3A, UniProt Q96ST3). Acts as a transcriptional repressor. Corepressor for REST. Interacts with MXI1 to repress MYC responsive genes and antagonize MYC oncogenic activities. Also interacts with MXD1-MAX heterodimers to repress transcription by tethering SIN3A to DNA. Acts cooperatively with OGT to repress transcription in parallel with histone deacetylation. Involved in he control of the circadian rhythms. Required for the transcriptional repression of circadian target genes, such as PER1, mediated by the large PER complex through histone deacetylation.
Transcription activator BRG1 (SMARCA4, UniProt P51532), EC 3.6.4.-. Transcriptional coactivator cooperating with nuclear hormone receptors to potentiate transcriptional activation. Component of the CREST-BRG1 complex, a multiprotein complex that regulates promoter activation by orchestrating a calcium-dependent release of a repressor complex and a recruitment of an activator complex. In resting neurons, transcription of the c-FOS promoter is inhibited by BRG1-dependent recruitment of a phospho-RB1-HDAC repressor complex. Upon calcium influx, RB1 is dephosphorylated by calcineurin, which leads to release of the repressor complex. At the same time, there is increased recruitment of CREBBP to the promoter by a CREST-dependent mechanism, which leads to transcriptional activation. The CREST-BRG1 complex also binds to the NR2B promoter, and activity-dependent induction of NR2B expression involves a release of HDAC1 and recruitment of CREBBP. Belongs to the neural progenitors-specific chromatin remodeling complex (npBAF complex) and the neuron-specific chromatin remodeling complex (nBAF complex). During neural development a switch from a stem/progenitor to a post-mitotic chromatin remodeling mechanism occurs as neurons exit the cell cycle and become committed to their adult state. The transition from proliferating neural stem/progenitor cells to post-mitotic neurons requires a switch in subunit composition of the npBAF and nBAF complexes. As neural progenitors exit mitosis and differentiate into neurons, npBAF complexes which contain ACTL6A/BAF53A and PHF10/BAF45A, are exchanged for homologous alternative ACTL6B/BAF53B and DPF1/BAF45B or DPF3/BAF45C subunits in neuron-specific complexes (nBAF). The npBAF complex is essential for the self-renewal/proliferative capacity of the multipotent neural stem cells. The nBAF complex along with CREST plays a role regulating the activity of genes essential for dendrite growth. SMARCA4/BAF190A may promote neural stem cell self-renewal/proliferation by enhancing Notch-dependent proliferative signals, while concurrently making the neural stem cell insensitive to SHH-dependent differentiating cues (By similarity). Acts as a corepressor of ZEB1 to regulate E-cadherin transcription and is required for induction of epithelial-mesenchymal transition (EMT) by ZEB1.
SWI/SNF-related matrix-associated actin-dependent regulator of chromatin subfamily B member 1 (SMARCB1, UniProt Q12824). Core component of the BAF (hSWI/SNF) complex. This ATP-dependent chromatin-remodeling complex plays important roles in cell proliferation and differentiation, in cellular antiviral activities and inhibition of tumor formation. The BAF complex is able to create a stable, altered form of chromatin that constrains fewer negative supercoils than normal. This change in supercoiling would be due to the conversion of up to one-half of the nucleosomes on polynucleosomal arrays into asymmetric structures, termed altosomes, each composed of 2 histones octamers. Stimulates in vitro the remodeling activity of SMARCA4/BRG1/BAF190A. Involved in activation of CSF1 promoter. Belongs to the neural progenitors-specific chromatin remodeling complex (npBAF complex) and the neuron-specific chromatin remodeling complex (nBAF complex). During neural development a switch from a stem/progenitor to a post-mitotic chromatin remodeling mechanism occurs as neurons exit the cell cycle and become committed to their adult state. The transition from proliferating neural stem/progenitor cells to post-mitotic neurons requires a switch in subunit composition of the npBAF and nBAF complexes. As neural progenitors exit mitosis and differentiate into neurons, npBAF complexes which contain ACTL6A/BAF53A and PHF10/BAF45A, are exchanged for homologous alternative ACTL6B/BAF53B and DPF1/BAF45B or DPF3/BAF45C subunits in neuron-specific complexes (nBAF). The npBAF complex is essential for the self-renewal/proliferative capacity of the multipotent neural stem cells. The nBAF complex along with CREST plays a role regulating the activity of genes essential for dendrite growth (By similarity). Plays a key role in cell-cycle control and causes cell cycle arrest in G0/G1.
SWI/SNF complex subunit SMARCC1 (SMARCC1, UniProt Q92922). Involved in transcriptional activation and repression of select genes by chromatin remodeling (alteration of DNA-nucleosome topology). May stimulate the ATPase activity of the catalytic subunit of the complex. Belongs to the neural progenitors-specific chromatin remodeling complex (npBAF complex) and the neuron-specific chromatin remodeling complex (nBAF complex). During neural development a switch from a stem/progenitor to a post-mitotic chromatin remodeling mechanism occurs as neurons exit the cell cycle and become committed to their adult state. The transition from proliferating neural stem/progenitor cells to post-mitotic neurons requires a switch in subunit composition of the npBAF and nBAF complexes. As neural progenitors exit mitosis and differentiate into neurons, npBAF complexes which contain ACTL6A/BAF53A and PHF10/BAF45A, are exchanged for homologous alternative ACTL6B/BAF53B and DPF1/BAF45B or DPF3/BAF45C subunits in neuron-specific complexes (nBAF). The npBAF complex is essential for the self-renewal/proliferative capacity of the multipotent neural stem cells. The nBAF complex along with CREST plays a role regulating the activity of genes essential for dendrite growth (By similarity).
SWI/SNF complex subunit SMARCC2 (SMARCC2, UniProt Q8TAQ2). Involved in transcriptional activation and repression of select genes by chromatin remodeling (alteration of DNA-nucleosome topology). Can stimulate the ATPase activity of the catalytic subunit of these complexes. May be required for CoREST dependent repression of neuronal specific gene promoters in non-neuronal cells. Belongs to the neural progenitors-specific chromatin remodeling complex (npBAF complex) and the neuron-specific chromatin remodeling complex (nBAF complex). During neural development a switch from a stem/progenitor to a post-mitotic chromatin remodeling mechanism occurs as neurons exit the cell cycle and become committed to their adult state. The transition from proliferating neural stem/progenitor cells to post-mitotic neurons requires a switch in subunit composition of the npBAF and nBAF complexes. As neural progenitors exit mitosis and differentiate into neurons, npBAF complexes which contain ACTL6A/BAF53A and PHF10/BAF45A, are exchanged for homologous alternative ACTL6B/BAF53B and DPF1/BAF45B or DPF3/BAF45C subunits in neuron-specific complexes (nBAF). The npBAF complex is essential for the self-renewal/proliferative capacity of the multipotent neural stem cells. The nBAF complex along with CREST plays a role regulating the activity of genes essential for dendrite growth (By similarity).
SWI/SNF-related matrix-associated actin-dependent regulator of chromatin subfamily D member 1 (SMARCD1, UniProt Q96GM5). Involved in chromatin remodeling. Belongs to the neural progenitors-specific chromatin remodeling complex (npBAF complex) and the neuron-specific chromatin remodeling complex (nBAF complex). During neural development a switch from a stem/progenitor to a post-mitotic chromatin remodeling mechanism occurs as neurons exit the cell cycle and become committed to their adult state. The transition from proliferating neural stem/progenitor cells to post-mitotic neurons requires a switch in subunit composition of the npBAF and nBAF complexes. As neural progenitors exit mitosis and differentiate into neurons, npBAF complexes which contain ACTL6A/BAF53A and PHF10/BAF45A, are exchanged for homologous alternative ACTL6B/BAF53B and DPF1/BAF45B or DPF3/BAF45C subunits in neuron-specific complexes (nBAF). The npBAF complex is essential for the self-renewal/proliferative capacity of the multipotent neural stem cells. The nBAF complex along with CREST plays a role regulating the activity of genes essential for dendrite growth (By similarity). Has a strong influence on vitamin D-mediated transcriptional activity from an enhancer vitamin D receptor element (VDRE). May be a link between mammalian SWI-SNF-like chromatin remodeling complexes and the vitamin D receptor (VDR) heterodimer. Mediates critical interactions between nuclear receptors and the BRG1/SMARCA4 chromatin-remodeling complex for transactivation.